Aldosterone
Rattus norvegicus, Comparative Toxicogenomics Database, MeSH D000450

Aldosterone results in increased expression of mRNA:
- Mt1a, Mtf1, Slc30a1, Slc39a1 (PMID 19333130)
- Ace (PMID 15932931)
- Agtr1a (PMID 15302841)
- Agtr2 (PMID 15809360)
- Egfr (PMID 11507004)
- Hnrnpa2b1 (PMID 23139218)
- Hpse (PMID 19429930)
- Il18 (PMID 18660453)
- Nppa (PMID 19966502)
- Ppargc1a (PMID 19808358)
- Sgk1 (PMID 15130897)
- Slc9a1 (PMID 16373419)
- Tgfb1 (PMID 25204689)

Aldosterone results in increased expression of protein:
- Acta2, Gstp1, Hmox1 (PMID 25204689)
- Edn1, Il18 (PMID 18660453)
- Ccn2 (PMID 17278980)
- Faslg (PMID 19001025)
- Gas6 (PMID 19564549)
- Gata4 (PMID 19966502)
- Gclc (PMID 24512358)
- Hnrnpa2b1 (PMID 23139218)
- Hpse (PMID 19429930)
- Mtf1 (PMID 19333130)

Aldosterone results in increased activity of protein:
- Ace (PMID 15932931)
- Nfe2l2 (PMID 25204689)
- Nr3c2 (PMID 15974890)
- Rela (PMID 18660453)
- Sod1 (PMID 19333130)

Aldosterone results in increased phosphorylation of protein:
- Jak2 (PMID 15932931)
- Nr3c2 (PMID 22798426)

Aldosterone results in decreased expression of mRNA:
- Nr3c1, Nr3c2 (PMID 8969928)

Aldosterone results in increased expression of protein alternative form:
- Agt (PMID 18660453)

Aldosterone results in decreased phosphorylation of protein:
- Nol3 (PMID 19001025)

Aldosterone results in increased secretion of protein:
- Tgfb1 (PMID 15130897)

Interactions in context:
- AG 1879 inhibits the reaction [Aldosterone results in increased expression of ACE mRNA] (PMID 15932931)
- alpha-cyano-(3,4-dihydroxy)-N-benzylcinnamide inhibits the reaction [Aldosterone results in increased expression of ACE mRNA] (PMID 15932931)
- Dactinomycin inhibits the reaction [Aldosterone results in increased activity of ACE protein] (PMID 15932931)
- Dactinomycin inhibits the reaction [Aldosterone results in increased expression of ACE mRNA] (PMID 15932931)
- Genistein inhibits the reaction [Aldosterone results in increased expression of ACE mRNA] (PMID 15932931)
- RTKI cpd inhibits the reaction [Aldosterone results in increased expression of ACE mRNA] (PMID 15932931)
- Spironolactone inhibits the reaction [Aldosterone results in increased activity of ACE protein] (PMID 15932931)
- Spironolactone inhibits the reaction [Aldosterone results in increased expression of ACE mRNA] (PMID 15932931)
- Spironolactone inhibits the reaction [Aldosterone results in increased expression of ACTA2 protein] (PMID 25204689)
- tempol inhibits the reaction [Aldosterone results in increased expression of ACTA2 protein] (PMID 25204689)
- AGT protein affects the reaction [DAB2 protein results in increased secretion of Aldosterone] (PMID 17303656)
- AGT protein alternative form promotes the reaction [Aldosterone results in increased expression of IL18 mRNA] (PMID 18660453)
- AGT protein modified form results in increased abundance of Aldosterone (PMID 22452651)
- AGT protein results in increased abundance of Aldosterone (PMID 16788141, 7588239)
- [Aldosterone co-treated with Lithium] affects the expression of AQP2 protein (PMID 16159898)
- Aldosterone inhibits the reaction [Doxorubicin results in increased activity of CASP3 protein] (PMID 15755911)
- Spironolactone inhibits the reaction [Aldosterone results in increased expression of CCN2 protein] (PMID 17278980)
- [Aldosterone co-treated with Sodium Chloride, Dietary] results in increased expression of CD80 mRNA (PMID 27773435)
- Eplerenone inhibits the reaction [[Aldosterone co-treated with Sodium Chloride, Dietary] results in increased expression of CD80 mRNA] (PMID 27773435)
- [Aldosterone co-treated with Sodium Chloride, Dietary] results in increased expression of COL1A1 mRNA (PMID 27773435)
- Eplerenone inhibits the reaction [[Aldosterone co-treated with Sodium Chloride, Dietary] results in increased expression of COL1A1 mRNA] (PMID 27773435)
- [Aldosterone co-treated with Sodium Chloride, Dietary] results in increased expression of COL3A1 mRNA (PMID 27773435)
- Eplerenone inhibits the reaction [[Aldosterone co-treated with Sodium Chloride, Dietary] results in increased expression of COL3A1 mRNA] (PMID 27773435)
- Aldosterone promotes the reaction [Glucose results in increased expression of COL4A1 mRNA] (PMID 18682491)
- Enalapril inhibits the reaction [Aldosterone promotes the reaction [Glucose results in increased expression of COL4A1 mRNA]] (PMID 18682491)
- [Eplerenone co-treated with Enalapril] inhibits the reaction [Aldosterone promotes the reaction [Glucose results in increased expression of COL4A1 mRNA]] (PMID 18682491)
- Eplerenone inhibits the reaction [Aldosterone promotes the reaction [Glucose results in increased expression of COL4A1 mRNA]] (PMID 18682491)
- Aldosterone promotes the reaction [NR3C2 protein binds to CREBBP protein] (PMID 19966502)
- Aldosterone results in increased expression of and results in increased localization of CREBBP protein (PMID 19966502)
- [[Aldosterone co-treated with Mifepristone] results in increased abundance of Mineralocorticoids] which results in increased activity of CS protein (PMID 1328298)
- CYP11B2 protein affects the chemical synthesis of Aldosterone (PMID 16043663)
- [EDN1 protein binds to and results in increased activity of EDNRA protein] promotes the reaction [Aldosterone results in increased expression of IL18 mRNA] (PMID 18660453)
- [cyclo(Trp-Asp-Pro-Val-Leu) binds to and results in decreased activity of EDNRA protein] inhibits the reaction [Aldosterone results in increased expression of IL18 mRNA] (PMID 18660453)
- [Aldosterone co-treated with Sodium Chloride, Dietary] results in increased expression of F2R mRNA (PMID 27773435)
- NR3C2 protein promotes the reaction [Aldosterone results in increased expression of GAS6 protein] (PMID 19564549)
- Spironolactone inhibits the reaction [Aldosterone results in increased expression of GAS6 protein] (PMID 19564549)
- Spironolactone inhibits the reaction [Aldosterone results in increased expression of GCLC protein] (PMID 24512358, 25204689)
- tempol inhibits the reaction [Aldosterone results in increased expression of GCLC protein] (PMID 24512358, 25204689)
- Spironolactone inhibits the reaction [Aldosterone results in increased expression of HPSE mRNA] (PMID 19429930)
- Spironolactone inhibits the reaction [Aldosterone results in increased expression of HPSE protein] (PMID 19429930)
- Bezafibrate inhibits the reaction [Aldosterone results in increased expression of IL18 mRNA] (PMID 18660453)
- Cycloheximide inhibits the reaction [Aldosterone results in increased expression of IL18 mRNA] (PMID 18660453)
- Eplerenone inhibits the reaction [Aldosterone results in increased expression of IL18 mRNA] (PMID 18660453)
- exoenzyme C3, Clostridium botulinum inhibits the reaction [Aldosterone results in increased expression of IL18 mRNA] (PMID 18660453)
- fasudil inhibits the reaction [Aldosterone results in increased expression of IL18 mRNA] (PMID 18660453)
- Mevalonic Acid inhibits the reaction [Simvastatin inhibits the reaction [Aldosterone results in increased expression of IL18 mRNA]] (PMID 18660453)
- olmesartan inhibits the reaction [Aldosterone results in increased expression of IL18 mRNA] (PMID 18660453)
- Pioglitazone inhibits the reaction [Aldosterone results in increased expression of IL18 mRNA] (PMID 18660453)
- prolinedithiocarbamate inhibits the reaction [Aldosterone results in increased expression of IL18 mRNA] (PMID 18660453)
- Simvastatin inhibits the reaction [Aldosterone results in increased expression of IL18 mRNA] (PMID 18660453)
- SN50 peptide inhibits the reaction [Aldosterone results in increased expression of IL18 mRNA] (PMID 18660453)
- Spironolactone inhibits the reaction [Aldosterone results in increased expression of IL18 mRNA] (PMID 18660453)
- Dactinomycin inhibits the reaction [Aldosterone results in increased phosphorylation of JAK2 protein] (PMID 15932931)
- Spironolactone inhibits the reaction [Aldosterone results in increased phosphorylation of JAK2 protein] (PMID 15932931)
- [Aldosterone co-treated with Sodium Chloride co-treated with Potassium Chloride] results in increased expression of MT1A protein (PMID 17616752)
- Amlodipine inhibits the reaction [Aldosterone results in increased expression of MT1A mRNA] (PMID 19333130)
- Spironolactone inhibits the reaction [[Aldosterone co-treated with Sodium Chloride co-treated with Potassium Chloride] results in increased expression of MT1A protein] (PMID 17616752)
- Spironolactone inhibits the reaction [Aldosterone results in increased expression of MT1A mRNA] (PMID 19333130)
- Amlodipine inhibits the reaction [Aldosterone results in increased expression of MTF1 mRNA] (PMID 19333130)
- Amlodipine inhibits the reaction [Aldosterone results in increased expression of MTF1 protein] (PMID 19333130)
- Spironolactone inhibits the reaction [Aldosterone results in increased expression of MTF1 mRNA] (PMID 19333130)
- Spironolactone inhibits the reaction [Aldosterone results in increased expression of MTF1 protein] (PMID 19333130)
- Spironolactone inhibits the reaction [Aldosterone results in increased activity of NFE2L2 protein] (PMID 25204689)
- tempol inhibits the reaction [Aldosterone results in increased activity of NFE2L2 protein] (PMID 25204689)
- Aldosterone promotes the reaction [Phenylephrine results in increased expression of NPPA mRNA] (PMID 19966502)
- Spironolactone inhibits the reaction [Aldosterone results in increased expression of NPPA mRNA] (PMID 19966502)
- Aldosterone promotes the reaction [[NR3C1 protein binds to TAT promoter] which results in increased expression of TAT mRNA] (PMID 22465009)
- NR3C1 protein binds to Aldosterone (PMID 1597467)
- Aldosterone results in increased expression of and results in increased localization of NR3C2 protein (PMID 19966502)
- Torsemide inhibits the reaction [Aldosterone binds to NR3C2 protein] (PMID 7954537)
- [Aldosterone co-treated with Sodium Chloride, Dietary] results in increased expression of PLAT mRNA (PMID 27773435)
- [Aldosterone co-treated with Sodium Chloride, Dietary] results in increased activity of PLG protein modified form (PMID 27773435)
- POMC results in increased secretion of Aldosterone (PMID 1659878)
- Bezafibrate inhibits the reaction [Aldosterone results in increased activity of RELA protein] (PMID 18660453)
- Pioglitazone inhibits the reaction [Aldosterone results in increased activity of RELA protein] (PMID 18660453)
- prolinedithiocarbamate inhibits the reaction [Aldosterone results in increased activity of RELA protein] (PMID 18660453)
- SN50 peptide inhibits the reaction [Aldosterone results in increased activity of RELA protein] (PMID 18660453)
- [Aldosterone co-treated with Glucose] results in increased expression of SERPINE1 mRNA (PMID 18682491)
- [Aldosterone co-treated with Glucose] results in increased expression of SERPINE1 protein (PMID 18682491)
- [Aldosterone co-treated with Sodium Chloride, Dietary] results in increased expression of SERPINE1 mRNA (PMID 27773435)
- Enalapril inhibits the reaction [[Aldosterone co-treated with Glucose] results in increased expression of SERPINE1 mRNA] (PMID 18682491)
- Enalapril inhibits the reaction [[Aldosterone co-treated with Glucose] results in increased expression of SERPINE1 protein] (PMID 18682491)
- [Eplerenone co-treated with Enalapril] inhibits the reaction [[Aldosterone co-treated with Glucose] results in increased expression of SERPINE1 mRNA] (PMID 18682491)
- [Eplerenone co-treated with Enalapril] inhibits the reaction [[Aldosterone co-treated with Glucose] results in increased expression of SERPINE1 protein] (PMID 18682491)
- Eplerenone inhibits the reaction [[Aldosterone co-treated with Glucose] results in increased expression of SERPINE1 mRNA] (PMID 18682491)
- Eplerenone inhibits the reaction [[Aldosterone co-treated with Glucose] results in increased expression of SERPINE1 protein] (PMID 18682491)
- Spironolactone inhibits the reaction [Aldosterone results in increased expression of SGK1 mRNA] (PMID 19429930)
- Spironolactone inhibits the reaction [Aldosterone results in increased activity of SLC12A2 protein] (PMID 12668585)
- Spironolactone inhibits the reaction [Aldosterone results in increased expression of SLC30A1 mRNA] (PMID 19333130)
- Spironolactone inhibits the reaction [Aldosterone results in increased expression of SLC39A1 mRNA] (PMID 19333130)
- Eplerenone inhibits the reaction [Aldosterone results in increased expression of SLC9A1 mRNA] (PMID 16373419)
- [Aldosterone co-treated with Sodium Chloride co-treated with Potassium Chloride] results in decreased activity of SOD1 protein (PMID 17616752)
- [Aldosterone co-treated with Sodium Chloride co-treated with Potassium Chloride] results in increased activity of SOD1 protein (PMID 17616752)
- Amlodipine inhibits the reaction [Aldosterone results in increased activity of SOD1 protein] (PMID 19333130)
- Spironolactone inhibits the reaction [[Aldosterone co-treated with Sodium Chloride co-treated with Potassium Chloride] results in decreased activity of SOD1 protein] (PMID 17616752)
- Spironolactone inhibits the reaction [[Aldosterone co-treated with Sodium Chloride co-treated with Potassium Chloride] results in increased activity of SOD1 protein] (PMID 17616752)
- Spironolactone inhibits the reaction [Aldosterone results in increased activity of SOD1 protein] (PMID 19333130)
- [Aldosterone co-treated with Glucose] results in increased secretion of TGFB1 protein (PMID 18682491)
- [Aldosterone co-treated with Sodium Chloride, Dietary] results in increased expression of TGFB1 mRNA (PMID 27773435)
- Aldosterone promotes the reaction [Glucose results in increased expression of TGFB1 mRNA] (PMID 18682491)
- Enalapril inhibits the reaction [[Aldosterone co-treated with Glucose] results in increased secretion of TGFB1 protein] (PMID 18682491)
- Enalapril inhibits the reaction [Aldosterone promotes the reaction [Glucose results in increased expression of TGFB1 mRNA]] (PMID 18682491)
- [Eplerenone co-treated with Enalapril] inhibits the reaction [[Aldosterone co-treated with Glucose] results in increased secretion of TGFB1 protein] (PMID 18682491)
- [Eplerenone co-treated with Enalapril] inhibits the reaction [Aldosterone promotes the reaction [Glucose results in increased expression of TGFB1 mRNA]] (PMID 18682491)
- Eplerenone inhibits the reaction [[Aldosterone co-treated with Glucose] results in increased secretion of TGFB1 protein] (PMID 18682491)
- Eplerenone inhibits the reaction [[Aldosterone co-treated with Sodium Chloride, Dietary] results in increased expression of TGFB1 mRNA] (PMID 27773435)
- Eplerenone inhibits the reaction [Aldosterone promotes the reaction [Glucose results in increased expression of TGFB1 mRNA]] (PMID 18682491)
- Spironolactone inhibits the reaction [Aldosterone results in increased expression of TGFB1 mRNA] (PMID 25204689)
- Spironolactone inhibits the reaction [Aldosterone results in increased secretion of TGFB1 protein] (PMID 15130897)
- tempol inhibits the reaction [Aldosterone results in increased expression of TGFB1 mRNA] (PMID 25204689)
- [Aldosterone co-treated with Sodium Chloride, Dietary] results in increased expression of TNF mRNA (PMID 27773435)
- Eplerenone inhibits the reaction [[Aldosterone co-treated with Sodium Chloride, Dietary] results in increased expression of TNF mRNA] (PMID 27773435)

Effects on cell and tissue processes:
- [Diethylhexyl Phthalate affects aldosterone metabolic process] which results in decreased abundance of Aldosterone, in Serum (PMID 21389346)
- [di-n-pentyl phthalate affects aldosterone metabolic process] which results in decreased abundance of Aldosterone, in Serum (PMID 36715143)
- [triadimefon affects aldosterone metabolic process] which results in decreased abundance of Aldosterone, in Fetus, Serum (PMID 34508824)
- [Sodium Fluoride affects aldosterone secretion] which results in decreased secretion of Aldosterone, in Serum (PMID 37105417)
- Aldosterone results in increased apoptotic process, in Podocytes, Cells, Cultured (PMID 19590239)
- Aldosterone results in increased apoptotic process, in Myocytes, Cardiac, Cells, Cultured (PMID 19001025)
- CASP8 protein affects the reaction [Aldosterone results in increased apoptotic process], in Myocytes, Cardiac, Cells, Cultured (PMID 19001025)
- FASLG protein affects the reaction [Aldosterone results in increased apoptotic process], in Myocytes, Cardiac, Cells, Cultured (PMID 19001025)
- NOL3 protein affects the reaction [CASP8 protein affects the reaction [Aldosterone results in increased apoptotic process]], in Myocytes, Cardiac, Cells, Cultured (PMID 19001025)
- NOL3 protein inhibits the reaction [Aldosterone results in increased apoptotic process], in Myocytes, Cardiac, Cells, Cultured (PMID 19001025)
- Spironolactone inhibits the reaction [Aldosterone results in increased apoptotic process], in Podocytes, Cells, Cultured (PMID 19590239)
- Wortmannin promotes the reaction [Aldosterone results in increased apoptotic process], in Podocytes, Cells, Cultured (PMID 19590239)
- [Caffeine results in decreased C21-steroid hormone biosynthetic process] which results in decreased abundance of Aldosterone, in Adrenal Cortex (PMID 29343424)
- Aldosterone results in increased cellular response to DNA damage stimulus, in Liver (PMID 25204689)
- Aldosterone results in increased cellular response to DNA damage stimulus, in Kidney Cortex (PMID 24512358)
- Aldosterone results in increased cellular response to DNA damage stimulus, in Kidney Medulla (PMID 24512358)
- Spironolactone inhibits the reaction [Aldosterone results in increased cellular response to DNA damage stimulus], in Liver (PMID 25204689)
- sulforaphane inhibits the reaction [Aldosterone results in increased cellular response to DNA damage stimulus], in Kidney Cortex (PMID 24512358)
- sulforaphane inhibits the reaction [Aldosterone results in increased cellular response to DNA damage stimulus], in Kidney Medulla (PMID 24512358)
- tempol inhibits the reaction [Aldosterone results in increased cellular response to DNA damage stimulus], in Liver (PMID 25204689)
- Aldosterone results in increased MAPK cascade, in Podocytes, Cells, Cultured (PMID 19590239)
- Spironolactone inhibits the reaction [Aldosterone results in increased MAPK cascade], in Podocytes, Cells, Cultured (PMID 19590239)
- Aldosterone results in increased monoatomic ion transport, in Kidney Tubules, Collecting (PMID 2819817)
- [AGT protein modified form results in increased abundance of Aldosterone] which affects positive regulation of blood pressure, in Arteries (PMID 22452651)
- [[Aldosterone co-treated with Mifepristone] results in increased abundance of Mineralocorticoids] which results in increased positive regulation of sodium ion transport, in Kidney Tubules, Collecting, Cells, Cultured (PMID 1328298)
- benzamil inhibits the reaction [[[Aldosterone co-treated with Mifepristone] results in increased abundance of Mineralocorticoids] which results in increased positive regulation of sodium ion transport], in Kidney Tubules, Collecting, Cells, Cultured (PMID 1328298)
- Colchicine inhibits the reaction [[[Aldosterone co-treated with Mifepristone] results in increased abundance of Mineralocorticoids] which results in increased positive regulation of sodium ion transport], in Kidney Tubules, Collecting, Cells, Cultured (PMID 1328298)
- Cycloheximide inhibits the reaction [[[Aldosterone co-treated with Mifepristone] results in increased abundance of Mineralocorticoids] which results in increased positive regulation of sodium ion transport], in Kidney Tubules, Collecting, Cells, Cultured (PMID 1328298)
- Aldosterone results in increased reactive nitrogen species metabolic process, in Liver (PMID 25204689)
- Spironolactone inhibits the reaction [Aldosterone results in increased reactive nitrogen species metabolic process], in Liver (PMID 25204689)
- tempol inhibits the reaction [Aldosterone results in increased reactive nitrogen species metabolic process], in Liver (PMID 25204689)
- Aldosterone results in increased reactive oxygen species metabolic process, in Liver (PMID 25204689)
- [[Dust results in increased abundance of Organophosphorus Compounds] which affects regulation of aldosterone secretion] which results in decreased secretion of Aldosterone, in Serum (PMID 39658253)
- [Aldosterone co-treated with Sodium Chloride, Dietary] affects regulation of blood pressure, in Cardiovascular System (PMID 27773435)
- Eplerenone inhibits the reaction [[Aldosterone co-treated with Sodium Chloride, Dietary] affects regulation of blood pressure], in Cardiovascular System (PMID 27773435)
- [Propranolol co-treated with AVP protein co-treated with Aldosterone] results in increased renal sodium excretion, in Kidney (PMID 11039)
- [Atorvastatin results in decreased steroid biosynthetic process] which results in decreased abundance of Aldosterone, in Adrenal Glands (PMID 29574565)
- [ammonium 2,3,3,3-tetrafluoro-2-(heptafluoropropoxy)-propanoate affects steroid metabolic process] which results in decreased abundance of Aldosterone, in Liver (PMID 38583503)
- [perfluorotetradecanoic acid affects steroid metabolic process] which results in decreased abundance of Aldosterone, in Serum (PMID 38205621)
- Aldosterone results in increased testosterone secretion, in Leydig Cells, Cells, Cultured (PMID 38205621)
